Pathway figure: TCF7L2 in Type 2 Diabetes
Paper: The Role of TCF7L2 in Type 2 Diabetes. Laura del Bosque-Plata, et al. Diabetes. 2021 Jun;70(6):1220-1228. PMC8275893, F3
Automatic matches of the figure's words to Homo sapiens gene names (unchecked): LRP6, LRP5, GSK3B, APC
Automatic matches of the figure's words to Mus musculus gene names (unchecked): Lrp6, Lrp5, Gsk3b, Apc, Mir344

Caption: Regulation of adipogenesis through modulation of the canonical Wnt/β-catenin signaling pathway with miRNA. Left: MiRNAs and their predicted targets in the Wnt signaling pathway: Wnt, LRP, Axin, and TCF, which activate adipogenesis. Right: Predicted miRNAs with targets in the Wnt signaling pathway causing repression of adipogenesis, including sFRP, DKK, Frizzled, GSK3β, APC, and Dsh. Modified from Qin et al. ().
